Curated chemical-gene interactions, Comparative Toxicogenomics Database
Organism: organism not stated

The compound results in decreased activity of protein:
- PDE9A (PMID 26648332)

Compound: ZINC3954010 (MeSH C000621024)
